ADK2 (SGD:S000000972)
GO-CAM causal activity model. Organism: Saccharomyces cerevisiae S288C.

Annotated activities:
- ADK2 acts in nucleotide metabolic process [PMID 15753074]
- ADK2 has nucleoside triphosphate adenylate kinase activity; input GTP(4-) [PMID 15753074]
- ADK2 has nucleoside triphosphate adenylate kinase activity; input GTP(4-); occurs in mitochondrial matrix [PMID 8537371]
Other statements:
- ADK2 (located in mitochondrial inner membrane) [PMID 8537371]
- ADK2 (located in mitochondrial matrix) [PMID 8537371]
- ADK2 (located in mitochondrion) [PMID 16823961]